N-acetyl-gamma-glutamyl-phosphate reductase
KEGG ortholog K00145
Symbol: argC
EC: 1.2.1.38

## Reactions catalysed
N-Acetyl-L-glutamate 5-semialdehyde + Orthophosphate + NADP+ <=> N-Acetyl-L-glutamate 5-phosphate + NADPH + H+ (R03443)

## Pathways
Arginine biosynthesis (map00220)
Metabolic pathways (map01100)
Biosynthesis of secondary metabolites (map01110)
2-Oxocarboxylic acid metabolism (map01210)
Biosynthesis of amino acids (map01230)

## Modules
Ornithine biosynthesis, glutamate => ornithine (M00028)
Arginine biosynthesis, glutamate => acetylcitrulline => arginine (M00845)

## Functional classification
Enzymes > 1. Oxidoreductases > 1.2  Acting on the aldehyde or oxo group of donors > 1.2.1  With NAD+ or NADP+ as acceptor > 1.2.1.38  N-acetyl-gamma-glutamyl-phosphate reductase

## Genes in model organisms
Arabidopsis thaliana (thale cress): AT2G19940
Escherichia coli K-12 MG1655: argC
Bacillus subtilis subsp. subtilis 168: argC
Oryza sativa japonica (Japanese rice): AGPR, 4348992
Mycobacterium tuberculosis H37Rv: argC
Pseudomonas aeruginosa PAO1: argC
Synechocystis sp. PCC 6803: argC

## Cross-references
COG: COG0002
GO: 0003942

## References
Parsot C et al. Nucleotide sequence of Escherichia coli argB and argC genes: comparison of N-acetylglutamate kinase and N-acetylglutamate-gamma-semialdehyde dehydrogenase with homologous and analogous enzymes. Gene 68:275-83 (1988) PMID:2851495
